Reaction: a [protein] C-terminal (2S)-2-hydroxyglycine = glyoxylate + a [protein]-amide
Not balanced or not checked.
Compounds:
- a [protein] C-terminal (2S)-2-hydroxyglycine (MNXM20380; metacycM:CPD-8528), C2H3NO3*, charge -1, SMILES [*]N[C@@H](O)C(=O)[O-]
- glyoxylate (MNXM69; chebi:36655), C2HO3, charge -1, SMILES O=CC(=O)[O-]
- a [protein]-amide (MNXM740085; metacycM:PEPTIDAMIDE-CPD), H5N*, charge 0, SMILES [H]N([H])[*]([H])([H])[H]

The same reaction in each source database:
- MetaCyc: a [protein] C-terminal (2S)-2-hydroxyglycine => a [protein]-amide + glyoxylate

Names: peptidylamidoglycolate lyase
EC numbers: 4.3.2.5 (peptidylamidoglycolate lyase)
Source identifiers: MetaCyc PEPTIDYLAMIDOGLYCOLATE-LYASE-RXN
MetaNetX MNXR116113
